Organism: Homo sapiens
EC: 1.1.1.2

## Function
Catalyzes the NADPH-dependent reduction of a variety of aromatic and aliphatic aldehydes to their corresponding alcohols. Catalyzes the reduction of mevaldate to mevalonic acid and of glyceraldehyde to glycerol. Has broad substrate specificity. In vitro substrates include succinic semialdehyde, 4-nitrobenzaldehyde, 1,2-naphthoquinone, methylglyoxal, and D-glucuronic acid. Plays a role in the activation of procarcinogens, such as polycyclic aromatic hydrocarbon trans-dihydrodiols, and in the metabolism of various xenobiotics and drugs, including the anthracyclines doxorubicin (DOX) and daunorubicin (DAUN).

## Reactions catalysed
Aldophosphamide => Alcophosphamide
Doxorubicin + NADPH => Doxorubicinol + NADP

Enzyme or complex: Alcohol dehydrogenase [NADP(+)] (AKR1A1, UniProt P14550)